T-box(Ser) regulon
Lactobacillus johnsonii NCC 533, RegPrecise 3

Biological process: Amino acid metabolism
Effector: Ser-tRNA
Regulator family: RF00230
Regulog: T-box(Ser) - Lactobacillaceae
Regulator type: RNA regulatory element
Size: 1 genes in 1 operons
Method: comparative genomics reconstruction; positions are relative to the first gene's start codon

Regulated operons:
- serS. Element: GCATGATATAATGCA... at -249 (score 69.4). Genes: serS (LJ0676): Seryl-tRNA synthetase (EC 6.1.1.11).
